IAA biosynthesis VII

Organism: Arabidopsis thaliana
Source: AraCyc PMN 17

Reactions in order:
1. 4-(indol-3-yl)butanoate + coenzyme A + ATP => indole-3-butyryl-CoA + AMP + pyrophosphate (EC 6.2.1; RXN-9808)
   no enzyme is linked to this step in the database
2. indole-3-butyryl-CoA => indole-3-butenoyl-CoA (EC 1.3; RXN-9809)
   enzyme: IBA-CoA oxidase, encoded by IBR3 (AT3G06810); evidence: PMID 17277896, 17951448. Note: IBR3 encodes a protein with similarity to acyl-CoA dehydrogenases. Mutations in IBR3 render Arabidopsis plants resistant to indole-3-butryic acid, a putative storage form of the biologically active auxin IAA (indole-3-acetic acid) [PMID 17277896]. IBR3 is hypothesized to carry out the second step in a β-oxidation-like process of IBA metabolism in Arabidopsis [PMID 17277896]. Though its subcellular location has not been determined, IBR3 has a peroxisomal targeting sequence [PMID 17277896] and two other putative IBA metabolic enzymes (IBR1 and IBR10) can be found in this organelle [PMID 17951448]. No specific enzymatic activity has been documented for IBR3, but double mutant analyses with CHY1 argue against a role for IBR3 in general fatty acid β-oxidation [PMID 17277896].
3. indole-3-butenoyl-CoA + H2O => 3-hydroxy-indole-3-butyryl-CoA (EC 4.2; RXN-9810)
   no enzyme is linked to this step in the database
4. 3-hydroxy-indole-3-butyryl-CoA => 3-keto-indole-3-butyryl-CoA (EC 1.1; RXN-9811)
   enzyme: 3-hydroxy-indole-3-butyryl 3-hydroxyacyl-CoA dehydrogenase, encoded by IBR1 (AT4G05530); located in peroxisome; evidence: PMID 18725356. Note: IBR1 is a peroxisomal member of the short-chain dehydrogenase/reductase (SDR) family of enzymes. Loss of IBR1 function causes increased resistance to indole-3-butyric acid (IBA), a putative storage form of auxin, without affecting plant responses to the biologically active auxins IAA (indole-3-acetic acid), NAA, and 2,4-D. This enzyme may be responsible for catalyzing a dehydrogenation step in the β-oxidation-like conversion of IBA to IAA [PMID 18725356].
5. 3-keto-indole-3-butyryl-CoA + coenzyme A => indole-3-acetyl-CoA + acetyl-CoA (EC 2.3.1; RXN-9812)
   no enzyme is linked to this step in the database
6. indole-3-acetyl-CoA + H2O => (indol-3-yl)acetate + coenzyme A (EC 3.1.2; RXN-9813)
   no enzyme is linked to this step in the database

Genes (2): IBR3, IBR1

Identifier: PWY-6066
Pathway class: Auxin Biosynthesis
References: PMID 18725356, 15749753, 16272432, 16113209, 11706205

Summary:
Indole-3-acetic acid (IAA) is a prevalent form of auxin, an important hormone that affects many aspects of plant growth and development [PMID 15749753]. Levels of biologically active IAA are tightly controlled by auxin synthesis, storage, transport, and inactivation processes. Indole-3-butyric acid (IBA) is believed to be a storage form of auxin that is generated through the addition of two methylene units to IAA [PMID 15749753, 18725356]. Although some experiments indicate that IBA is a biologically active auxin, genetic evidence suggests that free IAA must be released from inactive IBA to exert an effect. IBA appears to be metabolized to IAA through a series of reactions reminiscent of fatty acid β-oxidation [PMID 15749753, 18725356]. Three enzymes, IBR1, IBR3, and IBR10, believed to act in this pathway have been identified in Arabidopsis thaliana through screens for IBA resistant mutants. All three enzymes have peroxisomal targeting sequences and two (IBR1 and IBR10) have been identified in a study of the peroxisomal proteome in mature Arabidopsis leaves suggesting that IBA is metabolized to IAA in this organelle [PMID 18725356, 17277896, 17951448]. This hypothesis is further supported by the fact that mutations in several proteins required for peroxisomal biogenesis (PEX4 [PMID 16272432], PEX5 [PMID 11063705], PEX6 [PMID 14745029], PEX7 [PMID 15548601], PEX12 [PMID 16113209]) and for the import of peroxisomal substrates (PXA1/CTS1/PED3 [PMID 11706205]) cause IBA-resistant phenotypes in Arabidopsis. IBA has been identified in a number of different plant species, including Arabidopsis thaliana, Daucus carota, Nicotiana tabacum, Pisum sativum, and Zea mays (see references in ). Moreover, proteins with a high degree of sequence similarity to IBR1, IBR3, and IBR10 can be found in a number of other plant species [PMID 17277896, 18725356] indicating that the release of IAA from IBA may be conserved throughout the plant kingdom as a means of finely controlling the levels of active auxin present in plant cells.
